Organism: Mus musculus

Receptors in cell-cell communication lists:
- Ptprf (Receptor-type tyrosine-protein phosphatase F): listed by Baccin 2020, CellChatDB v2, ConnectomeDB2025, LIANA mouse consensus, NicheNet v1, OmniPath ligrecextra; NGL signalling; cell-cell contact; KEGG: mmu04514; inferred from the human pair; stimulation; membrane ligand; curators' verdict: correct; PMID 19252495, 20139422, 23345436, 32589946
- Ptprs (Receptor-type tyrosine-protein phosphatase S): listed by CellChatDB v2, ConnectomeDB2025, LIANA mouse consensus, OmniPath ligrecextra; PTPR signalling; cell-cell contact; inferred from the human pair; PMID 29674953, 23916315, 20139422, 23345436, 29934346
- Ptprd (Receptor-type tyrosine-protein phosphatase delta): listed by CellChatDB v2, ConnectomeDB2025, OmniPath ligrecextra; PTPR signalling; cell-cell contact; inferred from the human pair; PMID 29674953, 23916315, 20139422, 23345436

Ligand: Lrrc4b
Protein name: Leucine-rich repeat-containing protein 4B